glucosyl-galactosyl-glucosyl-inner core oligosaccharide lipid A (cpd15475) in ModelSEED biochemistry

formula C163H281N2O89P4, charge -11, mass 3817.0; SMILES CCCCCCCCCCCCCC(=O)O[C@H](CCCCCCCCCCC)CC(=O)O[C@@H]1[C@@H](NC(=O)C[C@@H](CCCCCCCCCCC)OC(=O)CCCCCCCCCCC)[C@H](OC[C@H]2O[C@H](OP(=O)([O-])[O-])[C@H](NC(=O)C[C@H](O)CCCCCCCCCCC)[C@@H](OC(=O)C[C@H](O)CCCCCCCCCCC)[C@@H]2O)O[C@H](CO[C@]2(C(=O)[O-])C[C@@H](O[C@]3(C(=O)[O-])C[C@@H](O[C@]4(C(=O)[O-])C[C@@H](O)[C@@H](O[C@@H]5O[C@@H](C)[C@H](O)[C@@H](O)[C@H]5O)[C@@H]([C@H](O)CO)O4)[C@@H](O)[C@@H]([C@H](O)CO)O3)[C@@H](O[C@H]3O[C@H]([C@H](O)CO)[C@@H](OP(=O)([O-])[O-])[C@H](O[C@@H]4O[C@H]([C@H](O)CO[C@H]5O[C@H]([C@@H](O)CO)[C@@H](O)[C@H](O)[C@@H]5O)[C@@H](OP(=O)([O-])[O-])[C@H](O[C@@H]5O[C@H](CO[C@@H]6O[C@H](CO)[C@H](O)[C@H](O)[C@H]6O)[C@@H](O)[C@H](O[C@@H]6O[C@H](CO)[C@@H](O)[C@H](O)[C@H]6O)[C@H]5O)[C@@H]4O)[C@@H]3O)[C@@H]([C@H](O)CO)O2)[C@H]1OP(=O)([O-])[O-]; InChIKey XAGXJFJJOGQDDH-MSWHYDLXSA-C

MetaCyc CPD0-2261; BiGG ggagicolipa

Formed in:
- UDP-glucose + galactosyl-glucosyl-inner core oligosaccharide lipid A <=> UDP + H+ + glucosyl-galactosyl-glucosyl-inner core oligosaccharide lipid A (rxn08619)
Consumed in:
- UDP-glucose + glucosyl-galactosyl-glucosyl-inner core oligosaccharide lipid A <=> UDP + H+ + glucosyl-glucosyl-galactosyl-glucosyl-inner core oligosaccharide lipid A (rxn08620)